Caption: The Rra1 protein is embedded in the plasma membrane through its core seven transmembrane domains. At pH 4, the plasma membrane is composed of asymmetrically distributed phospholipids, and the Rra1 C-terminus associates closely with the inner leaflet of the plasma membrane. At pH 8, the Rra1 C-terminus disassociates from the membrane in response to a transient loss of bilayer asymmetry (more symmetrical membrane portrayed to the right of the Cdc50 protein). The normal membrane asymmetry is actively restored by the Cdc50/Apt1 lipid flippase complex (restored asymmetrical membrane portrayed to the left of the Cdc50 protein). The differential membrane association of the Rra1 C-terminal tail results in pH-dependent activation of the Rim pathway and potential subsequent endocytosis of the pH sensor.
Paper: Identifying a Novel Connection Between the Fungal Plasma Membrane and pH-Sensing. Hannah E. Brown, et al. Mol Microbiol. 2018 Aug;109(4):474-493. PMC6173979, F6
Pathway figure: Identifying a Novel Connection Between the Fungal Plasma Membrane and pH-Sensing
